Organism: Homo sapiens

Regulation collected from pathway and interaction resources:
- GUCA1B (Guanylyl cyclase-activating protein 2) activates [this gene product] [Guide2Pharma, HPRD, Wang, scConnect; PMID 9698373]
- Signalling regulators without a cited paper, each activates (majority of sources) or inhibits [this gene product]: GUCA1A [Guide2Pharma, KEGG, Wang, scConnect]

Intercellular roles and location: cell surface, extracellular, intracellular, plasma membrane transmembrane, receptor, transmembrane, transmembrane predicted

Target: GUCY2F
Identifier: P51841
Protein name: Retinal guanylyl cyclase 2